Organism: Homo sapiens
Source: CancerGeneCensus, tumour types somatic

Members (7):
- AKAP9, HOOK3, KTN1, NCOA4, PRKAR1A, TRIM27, TRIM33

Category: papillary thyroid